SCD, stearoyl-CoA desaturase (delta-9-desaturase) (Macaca mulatta)
============================================================

Lipid-related gene in the LIPID MAPS Proteome Database (LMP014800). Gene ID 710155.

Alternate names: stearoyl-CoA desaturase (delta-9-desaturase);
Map Location: chromosome:9